Pathway: UMP biosynthesis via salvage pathway
Organism: Escherichia fergusonii (strain ATCC 35469 / DSM 13698 / CCUG 18766 / IAM 14443 / JCM 21226 / LMG 7866 / NBRC 102419 / NCTC 12128 / CDC 0568-73)

Class: Pyrimidine metabolism

Sub-pathway: UMP from uracil
Step 1 of 1: Uracil phosphoribosyltransferase, gene upp (EFER_0678), UniProt B7LKE4, EC 2.4.2.9
  UMP + diphosphate = 5-phospho-alpha-D-ribose 1-diphosphate + uracil [RHEA:13017]
  Cofactors: Mg(2+)
  Regulation: Allosterically activated by GTP.
  Function: Catalyzes the conversion of uracil and 5-phospho-alpha-D-ribose 1-diphosphate (PRPP) to UMP and diphosphate.
  Evidence for the pathway: by sequence model

Sub-pathway: UMP from uridine
Step 1 of 1: Uridine kinase, gene udk (EFER_2152), UniProt B7LV30, EC 2.7.1.48
  uridine + ATP = UMP + ADP + H(+) [RHEA:16825]
  cytidine + ATP = CMP + ADP + H(+) [RHEA:24674]
  Location: Cytoplasm
  Evidence for the pathway: by sequence model
